GRIN1
Type: protein
Organism: Homo sapiens
Identifier: Q05586
Protein name: Glutamate receptor ionotropic, NMDA 1

Curated causal relations that act on it:
- GRIN2C (Glutamate receptor ionotropic, NMDA 2C) up-regulates the activity of GRIN1 by binding.
  Evidence (PMID 19477150; Mus musculus, cerebellar granule cell): Here, we demonstrate that PKB/Akt directly phosphorylates NR2C on serine 1096 (S1096). In addition, we identify 14-3-3epsilon as an NR2C interactor, whose binding is dependent on S1096 phosphorylation. These data are all consistent with a model in which NR1 and NR2C oligomerize, PKB phosphorylates S1096, and 14-3-3ε binds to phosphorylated NR2C thereby promoting NR2C-containing NMDA receptor surface expression in cerebellar granule cells.
- PRKCA (Protein kinase C alpha type) up-regulates the activity of GRIN1 by phosphorylation at Ser896 (SSFKRRRsSKDTSTG).
  Evidence (PMID 15936117; Rattus norvegicus, neuron): Serines 890 and 896 of the NMDA receptor subunit NR1 are differentially phosphorylated by protein kinase C isoforms. The results show that PKC alpha phosphorylates preferentially S896 and PKC gamma preferentially S890.
- PRKCG (Protein kinase C gamma type) up-regulates the activity of GRIN1 by phosphorylation at Ser890 (ITSTLASsFKRRRSS).
  Evidence (PMID 15936117; Rattus norvegicus, neuron): Serines 890 and 896 of the NMDA receptor subunit NR1 are differentially phosphorylated by protein kinase C isoforms. The results show that PKC alpha phosphorylates preferentially S896 and PKC gamma preferentially S890.
- LNX1 (E3 ubiquitin-protein ligase LNX) destabilizes GRIN1 by ubiquitination.
  Evidence (PMID 22889411; in vitro): We used the Ligand of Numb protein X (LNX) family of E3s, a group of PDZ domain-containing RING-type E3 ubiquitin ligases, to demonstrate the feasibility of this strategy. Many potential substrates of LNX E3s were identified. Eight of the nine selected candidates were ubiquitinated in vitro, and two novel endogenous substrates, PDZ-binding kinase (PBK) and breakpoint cluster region protein (BCR), were confirmed in vivo.